Ortholog: sex hormone-binding globulin
KEGG ortholog K25754
Symbol: SHBG

Pathways
  map04900 (map04900)

Functional classification
  KEGG Orthology (KO) > Not Included in Pathway or Brite > Unclassified: signaling and cellular processes > Transport

Genes in model organisms
  Homo sapiens (human): SHBG
  Mus musculus (house mouse): Shbg
  Rattus norvegicus (rat): Shbg
  Danio rerio (zebrafish): shbg

Cross-references
  GO: 0005497

References
  Hammond GL et al. The cDNA-deduced primary structure of human sex hormone-binding globulin and location of its steroid-binding domain. FEBS Lett 215:100-4 (1987) PMID:3569533
